MNXR202478: D-glutamate N-acetyltransferase

Reaction: acetyl-CoA (MNXM1104266) + D-aspartate (MNXM1364496) = N-acetyl-D-aspartate (MNXM1379458) + H(+) (MNXM1) + CoA (MNXM727276)
Mass and charge balanced.
Compounds:
- acetyl-CoA (MNXM1104266; chebi:57288), C23H34N7O17P3S, charge -4, SMILES CC(=O)SCCNC(=O)CCNC(=O)[C@H](O)C(C)(C)COP(=O)([O-])OP(=O)([O-])OC[C@H]1O[C@@H](N2C=NC3=C2N=CN=C3N)[C@H](O)[C@@H]1OP(=O)([O-])[O-]
- D-aspartate (MNXM1364496; chebi:29990), C4H6NO4, charge -1, SMILES [NH3+][C@H](CC(=O)[O-])C(=O)[O-]
- N-acetyl-D-aspartate (MNXM1379458; chebi:195274), C6H7NO5, charge -2, SMILES CC(=O)N[C@H](CC(=O)[O-])C(=O)[O-]
- H(+) (MNXM1; mnx:PROTON), H, charge 1, SMILES [H+]
- CoA (MNXM727276; chebi:57287), C21H32N7O16P3S, charge -4, SMILES CC(C)(COP(=O)([O-])OP(=O)([O-])OC[C@H]1O[C@@H](N2C=NC3=C2N=CN=C3N)[C@H](O)[C@@H]1OP(=O)([O-])[O-])[C@@H](O)C(=O)NCCC(=O)NCCS
EC numbers: 2.3.1.312 (D-glutamate N-acetyltransferase)

The same reaction in each source database:
- Rhea 76551: D-aspartate + acetyl-CoA = N-acetyl-D-aspartate + CoA + H(+)
